TEX13C (Homo sapiens): relations recorded in Comparative Toxicogenomics Database

TEX13C is affected by 2,2',4,4'-Tetrabromodiphenyl ether [PMID 31675489]; 2,4,6-tribromophenol [PMID 31675489]; 3,3',5,5'-tetrabromobisphenol A [PMID 31675489]; bisphenol A [PMID 31675489].